Ligand: tinlorafenib
Type: synthetic organic

Targets:
B-Raf proto-oncogene, serine/threonine kinase [BRAF] (inhibitor, inhibition; pIC50 8.2; human)
Raf-1 proto-oncogene, serine/threonine kinase [RAF1] (inhibitor, inhibition; pIC50 8.4; human)